Pathway figure: (Retro)Transposable Element (TE) silencing pathways
Paper: How might flukes and tapeworms maintain genome integrity without a canonical piRNA pathway?. Danielle E. Skinner, et al. Trends Parasitol. ;30(3):123-129. PMC3941195, F3

Caption: (Retro)Transposable Element (TE) silencing pathways. (A) Canonical TE silencing pathway; piRNAs are transcribed from genomic loci termed piRNA clusters. Cleavage of these single strand transcripts by Zucchini (Zuc) generates an initial pool of primary piRNAs, which are loaded into Piwi. Secondary piRNAs are generated in a slicer-dependent amplification loop. Transposon transcripts are cleaved through this amplification cycle, accomplishing the silencing of cytoplasmic TEs. Piwi associated with piRNAs translocates to the nucleus and drives nuclear silencing. Adapted from [] and []). (B) Hypothetical non-canonical TE silencing pathway in trematodes and cestodes. Long, single stranded RNA precursors [] and/or long double stranded precursors are cleaved by an unknown enzyme and/or Dicer, respectively. Small non-coding RNA, that is, endo-siRNA-like molecules interacting with Argonaute 2 (Ago 2), which belongs to group 4 of Argonaute proteins in parasitic flatworms, constitute the RNA induced silencing complex (RISC) [] that would drive transcriptional gene silencing (TGS) and/or post-transcriptional gene silencing (PTGS) of TEs.
